microRNA: hsa-miR-550a-5p
Species: Homo sapiens
Database: DIANA-TarBase

Experimentally supported targets (50):
ATXN2L, SLC7A5, HSPA5, CCNT2, PCDHGB5, MAPK6, SHOC2, TGFB1I1, MME, THBS2, SON, EGLN1, ACIN1, FOSL2, PHIP, PANK3, ZNF264, CHD1, PXDN, MKNK2, FAM168A, RPL4, PFKFB4, UBR4, NCDN,
SMURF2, UBQLN1, GTPBP10, SFMBT1, OXSR1, IPO7, KLC1, PAFAH1B2, ILK, MMD, ABL2, ASPH, NUP153, TNFRSF11B, LRIG1, WWTR1, DDX6, SAMD12, NAMPT, TNRC6A, STC2, DHCR24, NSD2, MKI67, CDCA4
